(-)-(R)-efonidipine
Type: synthetic organic

Targets:
- Cav1.2 [Cacna1c] (channel blocker, antagonist; pIC50 2.0-3.5; rat; PMID 15545287)
- Cav3.1 [Cacna1g] (channel blocker, antagonist; pIC50 5.0-7.0; rat; PMID 15545287)